Pathway: AMP biosynthesis via salvage pathway
Organism: Ralstonia pickettii (strain 12J)

Class: Purine metabolism

Sub-pathway: AMP from ADP
Step 1 of 1: Adenylate kinase, gene adk (Rpic_2810), UniProt B2UB85, EC 2.7.4.3
  AMP + ATP = 2 ADP [RHEA:12973]
  Location: Cytoplasm
  Function: Catalyzes the reversible transfer of the terminal phosphate group between ATP and AMP. Plays an important role in cellular energy homeostasis and in adenine nucleotide metabolism.
  Evidence for the pathway: by sequence model
